Causal activity model. Organism: Homo sapiens.

1. ubiquitin-like ligase-substrate adaptor activity, enabled by FBXO32 [PMID 40307251]
   input: CCND1 [PMID 40307251]; RBX1 [PMID 40307251]
   occurs in: cytoplasm [PMID 30171069]
   part of: negative regulation of SCF-dependent proteasomal ubiquitin-dependent catabolic process [PMID 40307251]
   directly positively regulates (+) step 2 (RBX1 ubiquitin protein ligase activity) [PMID 26124108]
2. ubiquitin protein ligase activity, enabled by RBX1 [PMID 30171069]
   input: CCND1 [PMID 30171069]
   part of: protein K27-linked ubiquitination (part of DNA damage response) [PMID 40307251]
   directly positively regulates (+) step 3 (CCND1 cyclin-dependent protein serine/threonine kinase activator activity) [PMID 30171069]
3. cyclin-dependent protein serine/threonine kinase activator activity, enabled by CCND1 [PMID 19237565]
   occurs in: cytoplasm [PMID 29279382]
   part of: G1/S transition of mitotic cell cycle [PMID 19412162]

Gene products: CCND1, FBXO32, RBX1

Model: The SCF(FBXO312) complex mediates ubiquitination and stablization of CCND1(Human).